MNXR206890: reaction in the MetaNetX namespace

Reaction: 2 hydrogen sulfide + 2 sulfite = 4 sulfide(2-) + O2 + 4 H2O
Not balanced or not checked.
Compounds:
- hydrogen sulfide (MNXM1366460; chebi:29919), HS, charge -1, SMILES [H][S-]
- sulfite (MNXM726339; chebi:17359), O3S, charge -2, SMILES O=S([O-])[O-]
- sulfide(2-) (MNXM730577; chebi:15138), S, charge -2, SMILES [S-2]
- O2 (MNXM735438; chebi:15379), O2, charge 0, SMILES O=O
- H2O (WATER; mnx:WATER), H2O, charge 0, SMILES [H]O[H]

The same reaction in each source database:
- VMH SOOR: O2 + 4 Water + 4 Sulfur => 4 h + 2 Hydrogen sulfide + 2 Sulfite
